Ggt7, gamma-glutamyltransferase 7 (Mus musculus)

Lipid-related gene in the LIPID MAPS Proteome Database (LMP004479). Gene ID 207182. UniProt Q99JP7.

Synonyms: 1110017C11Rik; 6330563L03Rik; Ggtl3
Alternate names: gamma-glutamyltransferase 7; GGT 7; mFLJ00311 protein; glutathione hydrolase 7; gamma-glutamyltranspeptidase 7; gamma-glutamyltransferase-like 3
Map Location: 2 H1 2
EC Number: 2.3.2.2
Catalytic Activity: A (5-L-glutamyl)-peptide + an amino acid = a peptide + a 5-L-glutamyl amino acid.
Catalytic Activity: Glutathione + H(2)O = L-cysteinylglycine + L- glutamate.
Function: Cleaves glutathione conjugates. {ECO:0000250}.
Pathway: Sulfur metabolism; glutathione metabolism.
Similarity: Belongs to the gamma-glutamyltransferase family. {ECO:0000305}.
Subcellular Location: Membrane {ECO:0000250}; Single-pass type II membrane protein {ECO:0000250}.
Subunit: Heterodimer composed of the light and heavy chains. The active site is located in the light chain. Interacts with FAM57A (By similarity). {ECO:0000250}.
KEGG pathways: Cyanoamino acid metabolism; Glutathione metabolism; Metabolic pathways; Taurine and hypotaurine metabolism
GO function: gamma-glutamyltransferase activity (IEA); glutathione hydrolase activity (IEA)
GO process: glutathione biosynthetic process (IEA)
GO component: integral component of membrane (IEA)
Domains: Gamma-glutamyltranspeptidase; Nucleophile aminohydrolases, N-terminal